# rhamnose / lyxose:H+ symporter (L-rhamnose-proton symporter, rhaT, UniProt P27125)

Organism: Escherichia coli K-12

## Function
Involved in rhamnose transmembrane transporter activity. Uptake of L-rhamnose across the boundary membrane with the concomitant transport of protons into the cell (symport system). Can also transport L-mannose and L-xylose, but at reduced rates.

## Transport
α-L-rhamnopyranose: Extracellular Space => Periplasmic Space; Hydrogen Ion: Extracellular Space => Periplasmic Space (Active); transporter in Outer Membrane
α-L-rhamnopyranose: Periplasmic Space => Cytosol; Hydrogen Ion: Periplasmic Space => Cytosol (Active); transporter in Inner Membrane
Hydrogen Ion: Periplasmic Space => Cytosol; β-L-rhamnopyranose: Periplasmic Space => Cytosol; transporter in Inner Membrane
Hydrogen Ion: Periplasmic Space => Cytosol; β-L-lyxopyranose: Periplasmic Space => Cytosol (Active); transporter in Inner Membrane